MNXR157095: Exchange of SerGlyGlu

Reaction: Seryl-Glycyl-Glutamate (MNXM744880) [side 1] = Seryl-Glycyl-Glutamate (MNXM744880) [side 2]
Mass and charge balanced. Transport between compartments.

The same reaction in each source database:
- BiGG EX_serglyglu_e (Exchange of SerGlyGlu): Seryl-Glycyl-Glutamate [model boundary] = Seryl-Glycyl-Glutamate [extracellular]
